Regulon: STB4 regulon
Species: Saccharomyces cerevisiae S288c
Database: YEASTRACT+
Systematic name: YMR019W
Product: Stb4p
Targets: 85 genes: 33 with DNA binding evidence, 55 with expression evidence, 3 with both
Sign: positive means that the factor raises the gene's expression

Chip-on-chip (direct evidence; Harbison 2004, PMID 15343339). Strain S288c. Condition: YPD medium; mid-log phase. Genes bound (33):
PCS60, YBR224W, YBR225W, YBR292C, PXP1, YER066C-A, MOT2, ERJ5, KEG1, VAS1, SOA1, YJL195C, YJL193W, YJR098C, YUH1, GTT2, YLL059C, HSU1, YLL056C, YCT1, EIS1, HOF1, DCP2, MLS1, PRP2,
URK1, HUT1, SRP68, CBP3, ANT1, SCD6, ZTA1, FMP23

Microarray analysis - WT vs TF Deletion (indirect evidence; Reimand 2010, PMID 20385592). Strain BY4741; S288C; R1158. Condition: Standard YPD conditions Dataset ewxtracted from The Longhorn Array Database (LAD). Transcription factor gene deletion. Genes negatively regulated (20):
PHO5, PCS60, MTF2, PHM6, PXP1, LOC1, YGL188C, YGR151C, DPH1, TAF8, YAP1, MSS1, RCH1, IMP2, ARG80, PFK27, HFI1, ISM1, TFC3, NET1

Microarray analysis - WT vs TF Deletion (indirect evidence; Reimand 2010, PMID 20385592). Strain BY4741; S288C; R1158. Condition: Standard YPD conditions Dataset ewxtracted from The Longhorn Array Database (LAD). Transcription factor gene deletion. Genes positively regulated (35):
OPY1, GPX2, NAT1, UME6, UPC2, YEL008W, SMB1, EMP47, YFR006W, ERJ5, MCY1, RTS3, YCK1, CRP1, BAT2, HXT16, PSR1, ICT1, RCK2, REH1, PAU4, PCL1, PDR17, MKS1, ETT1,
WTM2, TRE2, MSC6, SAM4, RGL1, SWI1, BET2, YPR195C, PIN4, GYP6
